Caption: The JAK-STAT pathway. Cytokine binds to the receptor which activates JAK-STAT. STAT homodimers are translocated into the nucleus, where they go on to upregulate the transcription of cytokine responsive genes. Reused with permission (lisence number: 4861540664915). JAK-STAT, Janus kinase-signal transducer and activator of transcription; SOCS, suppressor of cytokine signalling.
Paper: JAK out of the Box; The Rationale behind Janus Kinase Inhibitors in the COVID-19 setting, and their potential in obese and diabetic populations. Rahma Menshawey, et al. Cardiovasc Endocrinol Metab. 2021 Jun;10(2):80-88. PMC8103822, F1
Pathway figure: JAK out of the Box; The Rationale behind Janus Kinase Inhibitors in the COVID-19 setting, and their potential in obese and diabetic populations
